methylisocitrate lyase
Rhea reaction RHEA:16809

Enzyme classification: EC 4.1.3.30, methylisocitrate lyase
Equation: (2S,3R)-3-hydroxybutane-1,2,3-tricarboxylate = pyruvate + succinate
Left side:
- (2S,3R)-3-hydroxybutane-1,2,3-tricarboxylate: CHEBI:57429; formula C7H7O7, charge -3; SMILES C[C@](O)(C(=O)[O-])[C@H](CC(=O)[O-])C(=O)[O-]
Right side:
- pyruvate: CHEBI:15361; formula C3H3O3, charge -1; SMILES CC(=O)C(=O)[O-]
- succinate [succinate(2−)]: CHEBI:30031; formula C4H4O4, charge -2; SMILES O=C([O-])CCC(=O)[O-]
Reaction SMILES (left to right): C[C@](O)(C(=O)[O-])[C@H](CC(=O)[O-])C(=O)[O-]>>CC(=O)C(=O)[O-].O=C([O-])CCC(=O)[O-]
Status: approved, chemically balanced.
Gene Ontology function: GO:0046421 methylisocitrate lyase activity
Cross-references: M-CSA M0182; EcoCyc METHYLISOCITRATE-LYASE-RXN; MetaCyc METHYLISOCITRATE-LYASE-RXN; KEGG R00409
Specific form of: 3-hydroxybutane-1,2,3-tricarboxylate = pyruvate + succinate (RHEA:57504)

Enzymes curated in Swiss-Prot (37 proteins, 32 organisms):
- Aspergillus nidulans (strain FGSC A4 / ATCC 38163 / CBS 112.46 / NRRL 194 / M139) (Emericella nidulans): mclA, Methylisocitrate lyase, mitochondrial (C8V9Y5; experimental; PMID:11422389, PMID:16151139); acuD, Isocitrate lyase (P28298; by similarity)
- Cupriavidus necator (Alcaligenes eutrophus) (Ralstonia eutropha): prpB, 2-methylisocitrate lyase (Q937P0; experimental; PMID:11495997)
- Escherichia coli (strain K12): prpB, 2-methylisocitrate lyase (P77541; experimental; PMID:11422389, PMID:15723538)
- Mycobacterium tuberculosis (strain ATCC 35801 / TMC 107 / Erdman): icl1, Isocitrate lyase 1 (H8EVV4; experimental; PMID:16689789); aceAb, Isocitrate lyase 2 (H8F3R6; experimental; PMID:16689789)
- Mycobacterium tuberculosis (strain CDC 1551 / Oshkosh): icl1, Isocitrate lyase 1 (P9WKK6; experimental; PMID:16879647)
- Saccharomyces cerevisiae (strain ATCC 204508 / S288c) (Baker's yeast): ICL1, Isocitrate lyase (P28240; experimental; PMID:3059712, PMID:4259654); ICL2, Mitochondrial 2-methylisocitrate lyase ICL2 (Q12031; physiological direction left-to-right; experimental; PMID:11092862)
- Salmonella typhimurium (strain LT2 / SGSC1412 / ATCC 700720): prpB, 2-methylisocitrate lyase (Q56062; experimental; PMID:11294638, PMID:12897003)
- Yarrowia lipolytica (strain CLIB 122 / E 150) (Yeast) (Candida lipolytica): ICL1, Isocitrate lyase (P41555; by similarity); YALI0F31999g, 2-methylisocitrate lyase, mitochondrial (Q6BZP5; experimental; PMID:7117251)
- Aeropyrum pernix (strain ATCC 700893 / DSM 11879 / JCM 9820 / NBRC 100138 / K1): prpB, 2-methylisocitrate lyase (Q9YFM7; by sequence model)
- Aspergillus fumigatus (strain ATCC MYA-4609 / CBS 101355 / FGSC A1100 / Af293) (Neosartorya fumigata): icl1, Isocitrate lyase (Q6T267; by similarity)
- Candida albicans (Yeast): ICL1, Isocitrate lyase (Q9P8Q7; by similarity)
- Candida glabrata (strain ATCC 2001 / BCRC 20586 / JCM 3761 / NBRC 0622 / NRRL Y-65 / CBS 138) (Yeast) (Nakaseomyces glabratus): ICL1, Isocitrate lyase (Q6FPK7; by similarity)
- Candida tropicalis (Yeast): ICL1, Isocitrate lyase (P20014; by similarity)
- Coccidioides immitis (strain RS) (Valley fever fungus): ICL1, Isocitrate lyase (Q96TP5; by similarity)
- Coprinopsis cinerea (Inky cap fungus) (Hormographiella aspergillata): ACU-7, Isocitrate lyase (O13439; by similarity)
- Coprinopsis cinerea (strain Okayama-7 / 130 / ATCC MYA-4618 / FGSC 9003) (Inky cap fungus) (Hormographiella aspergillata): ACU-7, Isocitrate lyase (A8NR45; by similarity)
- Corynebacterium glutamicum (strain ATCC 13032 / DSM 20300 / JCM 1318 / BCRC 11384 / CCUG 27702 / LMG 3730 / NBRC 12168 / NCIMB 10025 / NRRL B-2784 / 534): prpB1, Probable 2-methylisocitrate lyase 1 (Q8NSH8; by sequence model); prpB2, Probable 2-methylisocitrate lyase 2 (Q8NSL2; by similarity)
- Debaryomyces hansenii (strain ATCC 36239 / CBS 767 / BCRC 21394 / JCM 1990 / NBRC 0083 / IGC 2968) (Yeast) (Torulaspora hansenii): ICL1, Isocitrate lyase (Q6BRY4; by similarity)
- Eremothecium gossypii (strain ATCC 10895 / CBS 109.51 / FGSC 9923 / NRRL Y-1056) (Yeast) (Ashbya gossypii): ICL1, Isocitrate lyase (O94198; by similarity)
- Gibberella zeae (strain ATCC MYA-4620 / CBS 123657 / FGSC 9075 / NRRL 31084 / PH-1) (Wheat head blight fungus) (Fusarium graminearum): ICL1, Isocitrate lyase (Q4HYR2; by similarity)
- Kluyveromyces lactis (strain ATCC 8585 / CBS 2359 / DSM 70799 / NBRC 1267 / NRRL Y-1140 / WM37) (Yeast) (Candida sphaerica): ICL1, Isocitrate lyase (Q8NJ72; by similarity)
- Komagataella pastoris (Yeast) (Pichia pastoris): ICL1, Isocitrate lyase (Q9C124; by similarity)
- Leptosphaeria maculans (Blackleg fungus) (Phoma lingam): ICL1, Isocitrate lyase (Q86ZF1; by similarity)
- Neurospora crassa (strain ATCC 24698 / 74-OR23-1A / CBS 708.71 / DSM 1257 / FGSC 987): acu-3, Isocitrate lyase (P28299; by similarity)
- Pyricularia oryzae (strain 70-15 / ATCC MYA-4617 / FGSC 8958) (Rice blast fungus) (Magnaporthe oryzae): ICL1, Isocitrate lyase (P0CT06; by similarity)
- Pyricularia oryzae (strain Y34) (Rice blast fungus) (Magnaporthe oryzae): ICL1, Isocitrate lyase (L7HUY5; by similarity)
- Schizosaccharomyces pombe (strain 972 / ATCC 24843) (Fission yeast): icl2, Mitochondrial 2-methylisocitrate lyase (Q9P6J1)
- Shewanella oneidensis (strain ATCC 700550 / JCM 31522 / CIP 106686 / LMG 19005 / NCIMB 14063 / MR-1): prpB, 2-methylisocitrate lyase (Q8EJW1; by sequence model)
- Talaromyces marneffei (Penicillium marneffei): icl1, Isocitrate lyase (Q96WZ5; by similarity)
- Trichoderma atroviride (strain ATCC 20476 / IMI 206040) (Hypocrea atroviridis): mcl, 2-methylisocitrate lyase, mitochondrial (G9NNY7; by similarity)
- Vibrio cholerae serotype O1 (strain ATCC 39315 / El Tor Inaba N16961): prpB, 2-methylisocitrate lyase (Q9KSC2; by sequence model)
- Williopsis jadinii (Torula yeast) (Cyberlindnera jadinii): ICL1, Isocitrate lyase (Q9HFN2; by similarity)

Literature: PMID:15723538, PMID:12897003, PMID:11294638, PMID:3059712, PMID:11422389, PMID:16879647
